Microalgae-Derived Peptides Targeting Lifestyle-Related Diseases: Discovery, Mechanisms, Structure–Activity Relationships, and Structural Modifications
Microalgae-Derived Peptides Targeting Lifestyle-Related Diseases: Discovery, Mechanisms, Structure–Activity Relationships, and Structural Modifications. Mohammed S. Qoms, et al. Antioxidants (Basel). 2025 Oct;14(10). PMC12561970, F2

Action mechanism of microalgae-derived peptides in mitigating oxidative stress, inflammation, and hypertension: (A) Microalgae-derived antioxidant peptides inhibit oxidative stress by scavenging ROS and activating the Nrf2 signalling pathway, promoting the expression of antioxidant enzymes. These peptides also protect against cellular inflammation and apoptosis by suppressing the NF-κB/MAPK signalling pathway and stabilising p53 and inhibiting cytochrome c release. (B) Microalgae-derived antihypertensive peptides interfere with the RAAS by inhibiting ACE activity and reducing Ang II production. In addition, the antihypertensive peptides suppress ROS formation and downregulate NF-κB/MAPK-mediated endothelial dysfunction, reducing pro-inflammatory factors and adhesion molecules, ultimately alleviating hypertension. Arrows indicate activation or direction of pathways; blue downward arrows show downregulation due to peptide action, and blue “X” indicates inhibition by peptide action. Created in BioRender. Qoms, M. (2025) https://BioRender.com/nvuth2e, accessed on 21 August 2025
